Revumenib citrate (USAN)
KEGG drug D12729
Also called: Revumenib monocitrate monohydrate; Revuforj (TN)

[Properties]
Formula: C32H47FN6O4S. C6H8O7. H2O
Exact mass: 840.3739
Mol weight: 840.96

[Efficacy]
Antineoplastic, Menin-MLL interaction inhibitor

[Diseases]
Acute leukemia (with a KMT2A translocation)
Acute leukemia (with a NPM1 mutation)

[Targets]
MEN1

[Pathways of the targets]
Transcriptional misregulation in cancer (hsa05202)

[Classification]
Anatomical Therapeutic Chemical (ATC) classification > L ANTINEOPLASTIC AND IMMUNOMODULATING AGENTS > L01 ANTINEOPLASTIC AGENTS > L01X OTHER ANTINEOPLASTIC AGENTS > L01XX Other antineoplastic agents > L01XX87 Revumenib
USP drug classification > Antineoplastics > Molecular Target Inhibitors > Menin Inhibitors > Revumenib
Target-based classification of drugs > Not elsewhere classified > Cellular process > Chromatin > MEN1
New drug approvals in the USA [br08319.html] > New molecular entities and new therapeutic biological products
New drug approvals in the USA, Europe and Japan [br08328.html] > Approval dates by FDA, EMA and PMDA
Pharmacogenomic biomarkers [br08341.html] > Somatic variations in targeted cancer therapies

[Comment]
ATC code: L01XX87
Chemical structure group: DG03279
Product (DG03279): D12729<US>

[Cross-references]
CAS: 2761046-45-9
PubChem: 497621142
